Organism: Chlamydomonas reinhardtii (Chlamydomonas smithii)

Sub-pathway: AMP from IMP
Step 1 of 2: Adenylosuccinate synthetase, chloroplastic, gene PURA, UniProt A8IW34, EC 6.3.4.4
  IMP + L-aspartate + GTP = N(6)-(1,2-dicarboxyethyl)-AMP + GDP + phosphate + 2 H(+) [RHEA:15753]
  Cofactors: Mg(2+)
  Location: Plastid, chloroplast
  Function: Plays an important role in the de novo pathway and in the salvage pathway of purine nucleotide biosynthesis. Catalyzes the first committed step in the biosynthesis of AMP from IMP (By similarity).
  Evidence for the pathway: by sequence model

Pathway: AMP biosynthesis via de novo pathway (purine metabolism) in Chlamydomonas reinhardtii (Chlamydomonas smithii).
